Curated lipid reactions of one Danio rerio enzyme (SwissLipids):

1. all-trans-retinoate + O2 + reduced [NADPH—hemoprotein reductase] => all-trans-(4S-)-hydroxyretinoate + H+ + H2O + oxidized [NADPH—hemoprotein reductase] (RHEA:51493)
2. all-trans-retinoate + O2 + reduced [NADPH—hemoprotein reductase] => all-trans-4-hydroxyretinoate + H+ + H2O + oxidized [NADPH—hemoprotein reductase] (RHEA:51985)

Together, these records describe cyp26a1 (Cytochrome P450 26A1, P79739), Danio rerio.